VGF as a biomarker and therapeutic target in neurodegenerative and psychiatric diseases
VGF as a biomarker and therapeutic target in neurodegenerative and psychiatric diseases. James P Quinn, et al. Brain Commun. 2021;3(4):fcab261. PMC8578498, F4

Activation of neuronal tyrosine kinase receptors, G-protein-coupled receptors and ionotropic glutamate receptors by TLQP-62. (A) Activation of the BDNF/TrkB pathway by TLQP-62 or antidepressants through TrkB phosphorylation initiates PI3K activation, which subsequently phosphorylates and activates PKB followed by mTOR. This induces VGF, BDNF and GluR1 protein synthesis, promoting NPC proliferation and decreasing NPC differentiation, which modulates long-term hippocampal memory formation. Activation of BDNF/TrkB sequentially activates MAPK followed by ERK1/2. This triggers CREB activation in the nucleus and leads to increased mRNA expression of BDNF followed by VGF and SYN1. This results in increased synapsin-1 and VGF protein synthesis, followed by TLQP-62 production, together promoting NPC-mediated long-term hippocampal memory formation. Activation of BDNF/TrkB triggers PLCγ on the plasma membrane to activate CaMKII, which converges with pathway B. (B) TLQP-62 binds via an unknown mechanism and activates the ionotropic glutamate receptor, NMDAR, which triggers the sequential phosphorylation and activation of CaMKII followed by CREB. CREB subsequently activates PKC, which regulates intracellular Ca2+ levels and phosphorylates and activates ERK1/2 to promote AMPAR formation on the plasma membrane. This contributes to long-term hippocampal memory formation. Activation of CREB also directly induces gene transcription to trigger NPC-mediated hippocampal memory formation. (C) TLQP-62 binds via an unknown mechanism and activates the GPCR, mGluR5, which induces the phosphorylation and activation of PKD. PKD induces downstream transcriptional changes that contribute to NPC-mediated long-term memory formation by an unknown mechanism. AMPAR = AMPA receptor; BDNF = brain-derived neurotrophic factor; CaMKII = calcium/calmodulin-dependent protein kinase II; CREB = cAMP response element-binding protein; ERK1/2 = extracellular-signal-regulated kinase 1/2; GluR1 = glutamate receptor 1; MAPK = mitogen-activated protein kinase; mGluR5 = metabotropic glutamate receptor 5; mTOR = mammalian target of rapamycin; NMDAR = NMDA receptor; NPCs = neural progenitor cells; PLCγ = phospholipase C-γ; PI3K = phosphoinositide 3-kinase; PKB = protein kinase B; PKC = protein kinase C; PKD = protein kinase D; TrkB = tropomyosin receptor kinase B.

Text mining of the figure suggests these Homo sapiens genes: MTOR, VGF, BDNF, SYN1
Text mining of the figure suggests these Mus musculus genes: Mtor, Vgf, Bdnf, Syn1
